hsa-miR-92a-1-5p
Homo sapiens, miRTarBase

Content: experimentally tested microRNA to target interactions; genes are those of the organism named

Repressed targets with strong evidence (3):
- KLF2 (KLF transcription factor 2): Luciferase reporter assay, Microarray, qRT-PCR, Western blot; PMID 26299712
- COL1A1 (collagen type I alpha 1 chain): Immunofluorescence, Luciferase reporter assay, RNA-seq, Western blotting (site GGCUCCCUCCCAGCGAUCGA, ACCAACUUUCCCCCCAACCC); PMID 33489015
- MAPK1 (mitogen-activated protein kinase 1): Luciferase reporter assay, Western blotting, qRT-PCR (site CACAAAAGUAAACUACCCAACCA); PMID 37131239

Weak evidence from CLASH, PMID 23622248 (12):
- EEF2 (eukaryotic translation elongation factor 2)
- GTPBP4 (GTP binding protein 4)
- IQSEC1 (IQ motif and Sec7 domain ArfGEF 1)
- MBLAC2 (metallo-beta-lactamase domain containing 2)
- MRPS11 (mitochondrial ribosomal protein S11)
- PLK1 (polo like kinase 1)
- RAD51 (RAD51 recombinase)
- RPL29 (ribosomal protein L29)
- SLC2A4 (solute carrier family 2 member 4)
- TUBB (tubulin beta class I)
- UBB (ubiquitin B)
- ZWINT (ZW10 interacting kinetochore protein)

Weak evidence from HITS-CLIP, PMID 19536157 (6):
CREB5, DPYSL5, FAM20B, MIMS1, MTHFD1L, STARD8

Weak evidence from HITS-CLIP, PMID 23313552 (4):
ACY1 ABHD14A-ACY1 SCAMP3 ATP6AP1

Weak evidence from HITS-CLIP, PMID 23824327 (4):
PPP1R12B, TMEM134, TNFRSF12A, BZW1

Weak evidence from HITS-CLIP, PMID 27418678 (1):
- POU2F2 (POU class 2 homeobox 2)

Weak evidence from HITS-CLIP, PMID 28735896 (1):
SNW1

Weak evidence from Microarray, qRT-PCR, PMID 22660396 (2):
PTEN CISH

Weak evidence from Microarray, qRT-PCR, PMID 26283734 (1):
IL1A

Weak evidence from PAR-CLIP, PMID 20371350 (4):
OPHN1, PPP2CA, RFX1, LZIC

Weak evidence from PAR-CLIP, PMID 21572407 (4):
- GTF2A1 (general transcription factor IIA subunit 1)
- HAND1 (heart and neural crest derivatives expressed 1)
- HOXD13 (homeobox D13)
- TJAP1 (tight junction associated protein 1)

Weak evidence from PAR-CLIP, PMID 22012620 (2):
BCL11A, KRTAP4-2

Weak evidence from PAR-CLIP, PMID 23446348 (5):
NKAP, ZFP30, PRKAR2A, ARL5B, H3C4

Weak evidence from PAR-CLIP, PMID 23592263 (19):
PPP6R1, CACNA2D3, CSTF2, STEAP3, AGO2, HDGF, SETD1B, MAZ, POGK, UBE2S, HNRNPUL1, UNC5B, MARK2, TMED10, DPM2, PTPN14, SERINC1, CIAPIN1, BAK1

Weak evidence from PAR-CLIP, PMID 26701625 (19):
- SBK1 (SH3 domain binding kinase 1)
- PKMYT1 (protein kinase, membrane associated tyrosine/threonine 1)
- FBXW7 (F-box and WD repeat domain containing 7)
- CBX5 (chromobox 5)
- HOXA7 (homeobox A7)
- SMC1A (structural maintenance of chromosomes 1A)
- PTMA (prothymosin alpha)
- PYCR1 (pyrroline-5-carboxylate reductase 1)
- KMT2D (lysine methyltransferase 2D)
- PTPN9 (protein tyrosine phosphatase non-receptor type 9)
- JADE2 (jade family PHD finger 2)
- CPSF7 (cleavage and polyadenylation specific factor 7)
- RHBDD1 (rhomboid domain containing 1)
- FOSL1 (FOS like 1, AP-1 transcription factor subunit)
- HMGA1 (high mobility group AT-hook 1)
- RPAP1 (RNA polymerase II associated protein 1)
- ASB16 (ankyrin repeat and SOCS box containing 16)
- NACC1 (nucleus accumbens associated 1)
- GAN (gigaxonin)

Weak evidence from PAR-CLIP, PMID 27292025 (2):
CYRIA, TRMT112

Weak evidence from qRT-PCR, PMID 24955218 (3):
FAS, MYC, TP53

Weak evidence from qRT-PCR, PMID 26865277 (1):
IQGAP2
